PCDHB2
Organism: Homo sapiens
Protein name: Protocadherin beta-2

Receptors in cell-cell communication lists:
PCDHB2 (Protocadherin beta-2): listed by CellChatDB v2, ConnectomeDB2025; PCDH signalling; cell-cell contact; inferred from the human pair; PMID 35253643, 32694982, 25171406